ModelSEED biochemistry: compounds

hectochlorin (cpd46729): formula C27H34Cl2N2O9S2, charge 0, mass 665.6; SMILES CC(=O)O[C@@H]1c2nc(cs2)C(=O)O[C@@H](CCCC(C)(Cl)Cl)[C@H](C)C(=O)O[C@@H](C(C)(C)O)c2nc(cs2)C(=O)OC1(C)C; InChIKey USXIYWCPCGVOKF-NOENWEJRSA-N; MetaCyc CPD-25509; reaction: Acetyl-CoA + deacetyl-hectochlorin <=> CoA + hectochlorin (rxn57248)
N-methylheliamine (cpd46733): formula C12H18NO2, charge 1, mass 207.272; SMILES COc1cc2c(cc1OC)C[NH+](C)CC2; InChIKey TXPPKWZEHFNZOE-UHFFFAOYSA-O; MetaCyc CPD-22150
isoquinolin-5-ol (cpd46734): formula C9H7NO, charge 0, mass 145.16; SMILES Oc1cccc2cnccc12; InChIKey CSNXUYRHPXGSJD-UHFFFAOYSA-N; MetaCyc CPD-22295
1,3-diazepine (cpd46736): formula C5H7N2, charge 1, mass 94.116; SMILES C1=CNC=[NH+]C=C1; InChIKey JPPREFOETTUXDK-UHFFFAOYSA-O; MetaCyc CPD-25954
1,4-diazepine (cpd46737): formula C5H7N2, charge 1, mass 94.116; SMILES C1=CNC=C[NH+]=C1; InChIKey POXWDTQUDZUOGP-UHFFFAOYSA-O; MetaCyc CPD-25955
1,2-diazepine (cpd46738): formula C5H7N2, charge 1, mass 94.116; SMILES C1=CC=[NH+]NC=C1; InChIKey LRANPJDWHYRCER-UHFFFAOYSA-O; MetaCyc CPD-25953
2-aminonicotinate (cpd46747): formula C6H5N2O2, charge -1, mass 137.118; SMILES Nc1ncccc1C(=O)[O-]; InChIKey KPIVDNYJNOPGBE-UHFFFAOYSA-M; synonyms 2-aminonicotinic acid; 2-aminopyridine-3-carboxylate; MetaCyc CPD-23210
O-desmethylangolensin (cpd46748): formula C15H14O4, charge 0, mass 258.273; SMILES CC(C(=O)c1ccc(O)cc1O)c1ccc(O)cc1; InChIKey JDJPNKPFDDUBFV-UHFFFAOYSA-N; synonyms 1-(2,4-dihydroxyphenyl)-2-(4-hydroxyphenyl)propan-1-one; O-demethylangolensin; MetaCyc CPD-24426
4-aminonicotinate (cpd46749): formula C6H6N2O2, charge 0, mass 138.126; SMILES Nc1cc[nH+]cc1C(=O)[O-]; InChIKey IASBMUIXBJNMDW-UHFFFAOYSA-N; synonyms 4-aminonicotinic acid; 4-aminopyridine-3-carboxylate; MetaCyc CPD-23208
6-aminonicotinate (cpd46751): formula C6H5N2O2, charge -1, mass 137.118; SMILES Nc1ccc(C(=O)[O-])cn1; InChIKey ZCIFWRHIEBXBOY-UHFFFAOYSA-M; synonyms 6-amino-3-pyridinecarboxylate; 6-aminonicotinic acid; MetaCyc CPD-23209
(8Z,11Z,14Z,17Z,20Z)-3-oxohexacosapentaenoyl-CoA (cpd46752): formula C47H70N7O18P3S, charge -4, mass 1146.087; SMILES CCCCC/C=C\C/C=C\C/C=C\C/C=C\C/C=C\CCCCC(=O)CC(=O)SCCNC(=O)CCNC(=O)[C@H](O)C(C)(C)COP(=O)([O-])OP(=O)([O-])OC[C@H]1O[C@@H](n2cnc3c(N)ncnc32)[C@H](O)[C@@H]1OP(=O)([O-])[O-]; InChIKey FCIONXKOCVLWKE-UJPMCPLMSA-J; synonyms (8Z,11Z,14Z,17Z,20Z)-3-oxohexacosa-8,11,14,17,20-pentaenoyl-CoA; MetaCyc CPD-22050; reaction: H+ + Malonyl-CoA + (6Z,9Z,12Z,15Z,18Z)-Tetracosapentaenoyl-CoA <=> CoA + CO2 + (8Z,11Z,14Z,17Z,20Z)-3-oxohexacosapentaenoyl-CoA (rxn59590)
(17Z)-3-oxohexacosenoyl-CoA (cpd46755): formula C47H78N7O18P3S, charge -4, mass 1154.151; SMILES CCCCCCCC/C=C\CCCCCCCCCCCCCC(=O)CC(=O)SCCNC(=O)CCNC(=O)[C@H](O)C(C)(C)COP(=O)([O-])OP(=O)([O-])OC[C@H]1O[C@@H](n2cnc3c(N)ncnc32)[C@H](O)[C@@H]1OP(=O)([O-])[O-]; InChIKey XHIGCFNGQSDOKD-UNLUTKPOSA-J; synonyms (17Z)-3-oxohexacos-15-enoyl-CoA; MetaCyc CPD-22048; reaction: H+ + Malonyl-CoA + Nervonoyl-CoA <=> CoA + CO2 + (17Z)-3-oxohexacosenoyl-CoA (rxn58091)
2-phenylethanimine (cpd46756): formula C8H10N, charge 1, mass 119.166; SMILES [NH2+]=CCc1ccccc1; InChIKey HROUEPWZUPHWDY-UHFFFAOYSA-O; synonyms pheylethylimine; MetaCyc CPD-23526
17-alpha-hydroxypregnenolone sulfate (cpd46757): formula C21H31O6S, charge -1, mass 411.532; SMILES CC(=O)[C@@]1(O)CC[C@H]2[C@@H]3CC=C4C[C@@H](OS(=O)(=O)[O-])CC[C@]4(C)[C@H]3CC[C@@]21C; InChIKey OMOKWYAQVYBHMG-TVWVXWENSA-M; MetaCyc CPD-25938; reaction: O2 + Pregnenolone sulfate + Reduced flavin <=> H2O + H+ + Flavin + 17-alpha-hydroxypregnenolone sulfate (rxn58737)
3,5-dinitrobenzamide (cpd46758): formula C7H5N3O5, charge 0, mass 211.134; SMILES NC(=O)c1cc([N+](=O)[O-])cc([N+](=O)[O-])c1; InChIKey UUKWKUSGGZNXGA-UHFFFAOYSA-N; MetaCyc CPD-22636
testosterone sulfate (cpd46759): formula C19H27O5S, charge -1, mass 367.479; SMILES C[C@]12CC[C@H]3[C@@H](CC=C4CC(=O)CC[C@@]43C)[C@@H]1CC[C@@H]2OS(=O)(=O)[O-]; InChIKey YSFLEMYKPWGFEP-DYKIIFRCSA-M; synonyms (17beta)-3-oxoandrost-4-en-17-yl hydrogen sulfate; testosterone-17beta-sulfate; MetaCyc CPD-21813; reaction: 3-phosphoadenylylsulfate + Testosterone <=> Adenosine 3-5-bisphosphate + H+ + testosterone sulfate (rxn59036)
lipid A-core oligosaccharide (Vibrio cholerae serogroup O1) (cpd46760): formula C150H266N3O78P3, charge -6, mass 3452.646; SMILES CCCCCCCCCCCCCC(=O)O[C@H](CCCCCCCCCCC)CC(=O)N[C@H]1[C@H](OC[C@H]2O[C@H](OP(=O)([O-])[O-])[C@H](NC(=O)C[C@H](O)CCCCCCCCCCC)[C@@H](OC(=O)C[C@H](O)CCCCCCCCC)[C@@H]2O)O[C@H](CO[C@]2(C(=O)[O-])C[C@@H](OP(=O)([O-])[O-])[C@@H](O[C@H]3O[C@H]([C@H](CO)O[C@H]4O[C@H](CO)[C@@H](O)[C@H](O)[C@H]4O)[C@H](O[C@@H]4O[C@H](CO[C@]5(CO)O[C@H](CO)[C@@H](O)[C@@H]5O)[C@@H](O)[C@H](O)[C@H]4O)[C@H](O[C@@H]4O[C@H]([C@@H](CO)O[C@@H]5O[C@@H]([C@H](O)CO)[C@H](O)[C@@H](O)[C@H]5O)[C@@H](O)C[C@@H]4O[C@H]4O[C@H]([C@@H](O)COC5O[C@H](CO)[C@@H](O)[C@H](O)[C@H]5[NH3+])[C@@H](O)[C@H](O)[C@@H]4O)[C@@H]3O)[C@@H]([C@H](O)CO)O2)[C@@H](OP(=O)([O-])[O-])[C@@H]1OC(=O)C[C@@H](CCCCCCCCC)OC(=O)C[C@H](O)CCCCCCCCC; InChIKey VLOMCFAMPXAZTQ-ZHNZPHDHSA-H; MetaCyc CPD2G6Z-4
hematommoyl aldehyde (cpd46761): formula C9H7O5, charge -1, mass 195.151; SMILES Cc1cc(O)c(C=O)c(O)c1C(=O)[O-]; InChIKey KCOOTJRKKIDHTM-UHFFFAOYSA-M; synonyms haematommoyl aldehyde; MetaCyc CPD-25038
2-tetralone (cpd46762): formula C10H10O, charge 0, mass 146.188; SMILES O=C1CCc2ccccc2C1; InChIKey KCKZIWSINLBROE-UHFFFAOYSA-N; synonyms 1,2,3,4-Tetrahydro-2-naphthalenone; beta-tetralone; MetaCyc CPD-23545
lipid A-core oligosaccharide phosphoethanolamine (KdoII) (cpd46764): formula C164H288N3O92P5, charge -10, mass 3928.913; SMILES CCCCCCCCCCCCCC(=O)O[C@H](CCCCCCCCCCC)CC(=O)O[C@@H]1[C@@H](NC(=O)C[C@@H](CCCCCCCCCCC)OC(=O)CCCCCCCCCCC)[C@H](OC[C@H]2O[C@H](OP(=O)([O-])[O-])[C@H](NC(=O)C[C@H](O)CCCCCCCCCCC)[C@@H](OC(=O)C[C@H](O)CCCCCCCCCCC)[C@@H]2O)O[C@H](CO[C@]2(C(=O)[O-])C[C@@H](O[C@]3(C(=O)[O-])C[C@@H](O)[C@@H](O)[C@@H]([C@@H](CO)OP(=O)([O-])OCC[NH3+])O3)[C@@H](O[C@@H]3O[C@H]([C@@H](O)CO)[C@@H](OP(=O)([O-])[O-])[C@H](O[C@@H]4O[C@H]([C@H](O)CO[C@H]5O[C@H]([C@@H](O)CO)[C@@H](O)[C@H](O)[C@@H]5O)[C@@H](OP(=O)([O-])[O-])[C@H](O[C@H]5O[C@H](CO[C@H]6O[C@H](CO)[C@H](O)[C@H](O)[C@H]6O)[C@@H](O)[C@H](O[C@H]6O[C@H](CO)[C@@H](O)[C@H](O)[C@H]6O[C@H]6O[C@H](CO[C@H]7O[C@H]([C@@H](O)CO)[C@@H](O)[C@H](O)[C@@H]7O)[C@@H](O)[C@H](O)[C@H]6O)[C@H]5O)[C@@H]4O)[C@@H]3O)[C@@H]([C@H](O)CO)O2)[C@H]1OP(=O)([O-])[O-]; InChIKey IUUPSGSQOSUTNN-QKTPYQGESA-D; MetaCyc CPD-24804; reaction: L-1-PHOSPHATIDYL-ETHANOLAMINE + core oligosaccharide-lipid A (E. coli K-12 core type) (no GlcNAc) <=> 1,2-Diacyl-sn-glycerol + lipid A-core oligosaccharide phosphoethanolamine (KdoII) (rxn60343)
tetralol (cpd46765): formula C10H12O, charge 0, mass 148.204; SMILES OC1CCc2ccccc2C1; InChIKey JWQYZECMEPOAPF-UHFFFAOYSA-N; synonyms 1,2,3,4-tetrahydro-2-naphthol; 2-hydroxytetralin; 2-tetralinol; MetaCyc CPD-23546
xanthomonadin I (cpd46766): formula C28H30Br2O3, charge 0, mass 574.351; SMILES COc1cc(/C(Br)=C/C=C/C=C/C=C/C=C/C=C/C=C/C=C/C(=O)OCC(C)C)ccc1Br; InChIKey BYOONNMUFDGRQH-FKBBIVLOSA-N; MetaCyc CPD-23380
Pr3+ (cpd46767): MetaCyc CPD1G01-3
Nd+3 (cpd46768): MetaCyc CPD1G01-4
(E)-{[5-(hydroxyamino)furan-2-yl]methylidene}aminourea (cpd46769): formula C6H8N4O3, charge 0, mass 184.154; SMILES NC(=O)N/N=C/c1ccc(NO)o1; InChIKey IABKEDDTDTWWRF-FPYGCLRLSA-N; MetaCyc CPD-24856; reaction: 2 NADPH + 2 H+ + Nitrofurazone => H2O + 2 NADP + (E)-{[5-(hydroxyamino)furan-2-yl]methylidene}aminourea (rxn57221)
1-[(E)-{[5-(hydroxyamino)furan-2-yl]methylidene}amino]imidazolidine-2,4-dione (cpd46770): formula C8H8N4O4, charge 0, mass 224.176; SMILES O=c1[nH]c(O)cn1/N=C/c1ccc(NO)o1; InChIKey KQTRCFAMAKRORA-YCRREMRBSA-N; MetaCyc CPD-24855; reaction: 2 NADPH + 2 H+ + Nitrofurantoin => H2O + 2 NADP + 1-[(E)-{[5-(hydroxyamino)furan-2-yl]methylidene}amino]imidazolidine-2,4-dione (rxn60015)
17-hydroxyallopregnanolone (cpd46773): formula C21H34O3, charge 0, mass 334.498; SMILES CC(=O)[C@@]1(O)CC[C@H]2[C@@H]3CC[C@H]4C[C@@H](O)CC[C@]4(C)[C@H]3CC[C@@]21C; InChIKey LKQDFQLSEHWIRK-FJCZRMHDSA-N; MetaCyc CPD-23956; reaction: O2 + 3beta-Hydroxy-5alpha-pregnane-20-one + Reduced flavin <=> H2O + H+ + Flavin + 17-hydroxyallopregnanolone (rxn59608)
withanolide U (cpd46778): formula C28H38O5, charge 0, mass 454.605; SMILES CC1=C(C)C(=O)O[C@@H](C(C)(O)[C@H]2CC[C@H]3C4CC=C5C(O)C=CC(=O)[C@]5(C)C4CC[C@]23C)C1; InChIKey OYFZNKYRLJYLLZ-HPIKAXHMSA-N; MetaCyc CPD-24479
27beta-acetylwithanone (cpd46779): formula C30H40O8, charge 0, mass 528.641; SMILES CC(=O)OCC1=C(C)C[C@H]([C@@H](C)[C@@]2(O)CC[C@H]3[C@H]4C(CC[C@@]32C)[C@@]2(C)C(=O)C=CC[C@]2(O)[C@H]2O[C@@H]42)OC1=O; InChIKey PUFCYARWBXASKN-RETSPRRYSA-N; synonyms 27beta-OAc-withanone; MetaCyc CPD-24475
5-hydroxycarbofuran (cpd46780): formula C12H15NO4, charge 0, mass 237.255; SMILES CNC(=O)Oc1cc(O)cc2c1OC(C)(C)C2; InChIKey IZAGSXDJDGAZQJ-UHFFFAOYSA-N; MetaCyc CPD-24212
5alpha,6beta,17alpha,27beta-tetrahydroxywithanolide (cpd46781): formula C28H40O7, charge 0, mass 488.62; SMILES CC1=C(CO)C(=O)O[C@@H]([C@@H](C)[C@@]2(O)CC[C@H]3C4C[C@@H](O)[C@@]5(O)C=CCC(=O)[C@]5(C)C4CC[C@@]32C)C1; InChIKey WLTWVNHSVFEQKY-QMSATZKPSA-N; MetaCyc CPD-24480
sitoindoside IX (cpd46782): formula C34H48O11, charge 0, mass 632.747; SMILES CC1=C(CO[C@@H]2O[C@H](CO)[C@@H](O)[C@H](O)[C@H]2O)C(=O)O[C@@H]([C@@H](C)[C@H]2CC[C@H]3[C@@H]4C[C@H]5O[C@]56[C@@H](O)C=CC(=O)[C@]6(C)[C@H]4CC[C@]23C)C1; InChIKey WKCJIGSUKSPCKI-WNXUODGFSA-N; synonyms (4beta,5beta,6beta,22R)-4-hydroxy-1,26-dioxo-5,6:22,26-diepoxyergosta-2,24-dien-27-yl beta-D-glucopyranoside; MetaCyc CPD-24477
withanone (cpd46783): formula C28H38O6, charge 0, mass 470.605; SMILES CC1=C(C)C(=O)O[C@@H]([C@@H](C)[C@@]2(O)CC[C@H]3[C@@H]4[C@@H]5O[C@@H]5[C@@]5(O)CC=CC(=O)[C@]5(C)[C@H]4CC[C@@]32C)C1; InChIKey FAZIYUIDUNHZRG-PCTWTJKKSA-N; MetaCyc CPD-24473
17alpha-hydroxy-sitoindoside IX (cpd46784): formula C34H48O12, charge 0, mass 648.746; SMILES CC1=C(CO[C@@H]2O[C@H](CO)[C@@H](O)[C@H](O)[C@H]2O)C(=O)O[C@@H]([C@@H](C)[C@@]2(O)CC[C@H]3[C@@H]4C[C@H]5O[C@]56[C@@H](O)C=CC(=O)[C@]6(C)[C@H]4CC[C@@]32C)C1; InChIKey KWIFYNJSBRPQGZ-MHWLCCPPSA-N; MetaCyc CPD-24478; reaction: UDP-glucose + 17alpha-hydroxy-withaferin A <=> UDP + H+ + 17alpha-hydroxy-sitoindoside IX (rxn60063)
27beta-hydroxywithanone (cpd46785): formula C28H38O7, charge 0, mass 486.604; SMILES CC1=C(CO)C(=O)O[C@@H]([C@@H](C)[C@@]2(O)CC[C@H]3[C@H]4C(CC[C@@]32C)[C@@]2(C)C(=O)C=CC[C@]2(O)[C@H]2O[C@@H]42)C1; InChIKey XOKCBESGXYESDY-OCTQHUKHSA-N; MetaCyc CPD-24474
withanolide A (cpd46786): formula C28H38O6, charge 0, mass 470.605; SMILES CC1=C(C)C(=O)O[C@@H](C(C)(O)[C@H]2CC[C@H]3[C@H]4C(CC[C@]23C)[C@@]2(C)C(=O)C=CC[C@]2(O)[C@H]2O[C@@H]42)C1; InChIKey DXWHOKCXBGLTMQ-IGTOTMRRSA-N; MetaCyc CPD-22225
ginsenoside Rh4 (cpd46787): formula C36H60O8, charge 0, mass 620.865; SMILES CC(C)=CC/C=C(/C)[C@H]1CC[C@]2(C)[C@@H]1[C@H](O)C[C@@H]1[C@@]3(C)CC[C@H](O)C(C)(C)[C@@H]3[C@@H](O[C@@H]3O[C@H](CO)[C@@H](O)[C@H](O)[C@H]3O)C[C@]12C; InChIKey OZTXYFOXQFKYRP-RISAHGKBSA-N; synonyms (3beta,6alpha,12beta,20E)-3,12-dihydroxydammara-20(22),24-dien-6-yl-beta-D-glucopyranoside; 6-O-beta-D-glucopyranosyldammar-20(22),24-diene-3beta,6alpha,12beta-triol; MetaCyc CPD-23409
2-hydroxycarbofuran phenol (cpd46788): formula C10H12O3, charge 0, mass 180.203; SMILES CC1(C)Cc2ccc(O)c(O)c2O1; InChIKey JDSNJMWYVRLIJS-UHFFFAOYSA-N; synonyms 2,2-dimethyl-3H-1-benzofuran-6,7-diol; MetaCyc CPD-24216
3-oxocarbofuran (cpd46790): formula C12H13NO4, charge 0, mass 235.239; SMILES CNC(=O)Oc1cccc2c1OC(C)(C)C2=O; InChIKey WXNZYYXXILQTKX-UHFFFAOYSA-N; MetaCyc CPD-24213
3-hydroxycarbofuran (cpd46791): formula C12H15NO4, charge 0, mass 237.255; SMILES CNC(=O)Oc1cccc2c1OC(C)(C)C2O; InChIKey RHSUJRQZTQNSLL-UHFFFAOYSA-N; MetaCyc CPD-24210
2,2-dimethyl-3H-1-benzofuran-4,7-dione (cpd46793): formula C10H10O3, charge 0, mass 178.187; SMILES CC1(C)CC2=C(O1)C(=O)C=CC2=O; InChIKey DIUSMPZLXXRDMS-UHFFFAOYSA-N; MetaCyc CPD-24540; reaction: Acceptor + 4-hydroxycarbofuran phenol <=> Donor-H2 + 2,2-dimethyl-3H-1-benzofuran-4,7-dione (rxn57017)